# Pluviatolide
KEGG compound C21191
Also called: (-)-Pluviatolide; (3R,4R)-4-(2H-1,3-Benzodioxol-5-ylmethyl)-3-[(4-hydroxy-3-methoxyphenyl)methyl]oxolan-2-one

## Properties
* Formula: C20H20O6
* Exact mass: 356.1260
* Mol weight: 356.37

## Reactions
* Matairesinol + [Reduced NADPH---hemoprotein reductase] + Oxygen <=> Pluviatolide + [Oxidized NADPH---hemoprotein reductase] + 2 H2O (R11222, EC 1.14.19.72)
* S-Adenosyl-L-methionine + Pluviatolide <=> S-Adenosyl-L-homocysteine + Bursehernin (R11230, EC 2.1.1.323)

## Pathways
* Biosynthesis of various plant secondary metabolites (map00999)
* Metabolic pathways (map01100)
* Biosynthesis of secondary metabolites (map01110)

## Modules
* Podophyllotoxin biosynthesis, coniferyl alcohol => podophyllotoxin (M00902)

## Cross-references
* CAS: 28115-68-6
* PubChem: 315431314
